A KEGG ortholog group

## Pathways
  Cytokine-cytokine receptor interaction (map04060)
  Viral protein interaction with cytokine and cytokine receptor (map04061)
  FoxO signaling pathway (map04068)
  Apoptosis (map04210)
  Necroptosis (map04217)
  Natural killer cell mediated cytotoxicity (map04650)
  Pathogenic Escherichia coli infection (map05130)
  Salmonella infection (map05132)
  Influenza A (map05164)
  Lipid and atherosclerosis (map05417)

## Functional classification
  KEGG Orthology (KO) > Brite Hierarchies > Protein families: signaling and cellular processes > Exosome
  KEGG Orthology (KO) > Brite Hierarchies > Protein families: signaling and cellular processes > Cytokines and neuropeptides
  KEGG Orthology (KO) > Brite Hierarchies > Protein families: signaling and cellular processes > CD molecules
  Exosome > Exosomal proteins > Exosomal proteins of colorectal cancer cells
  Cytokines and neuropeptides > Cytokines > Tumor necrosis fators
  CD molecules > Proteins

This ortholog is tumor necrosis factor ligand superfamily member 10.
KEGG ortholog K04721
Symbol: TNFSF10, TRAIL, CD253

## Genes in model organisms
  Homo sapiens (human): TNFSF10
  Mus musculus (house mouse): Tnfsf10
  Rattus norvegicus (rat): Tnfsf10
  Danio rerio (zebrafish): tnfsf10

## Cross-references
  GO: 0005164

## References
  Wiley SR et al. Identification and characterization of a new member of the TNF family that induces apoptosis. Immunity 3:673-82 (1995) PMID:8777713
  McGrath EE et al. TNF-related apoptosis-inducing ligand (TRAIL) regulates inflammatory neutrophil apoptosis and enhances resolution of inflammation. J Leukoc Biol 90:855-65 (2011) doi:10.1189/jlb.0211062
